Relations of Homo sapiens AMY1A in HumanCyc, through Pathway Commons
Pathway Commons derived these pairs by rule from the database's reactions. Any PMIDs belong to those reactions, and may not test the pair.

AMY1A catalyses a step that precedes the step catalysed by GANC.
AMY1A controls consumption of starch.
AMY1A controls production of alpha-D-Glcp-(1->4)-alpha-D-Glcp-(1->4)-alpha-D-Glcp-(1->4)-alpha-D-Glcp-(1->4)-alpha-D-Glcp-(1->4)-D-Glcp; glucose; maltose [PMID 2452973, 8368500, 10769135, 15299664].